Organism: Thermobifida fusca (strain YX)

Member: Bifunctional protein GlmU, gene glmU (Tfu_0414), UniProt Q47SW5, EC 2.7.7.23, 2.3.1.157
  alpha-D-glucosamine 1-phosphate + acetyl-CoA = N-acetyl-alpha-D-glucosamine 1-phosphate + CoA + H(+) [RHEA:13725]
  N-acetyl-alpha-D-glucosamine 1-phosphate + UTP + H(+) = UDP-N-acetyl-alpha-D-glucosamine + diphosphate [RHEA:13509]
  Cofactors: Mg(2+)
  Location: Cytoplasm
  Evidence for the pathway: by sequence model

Pathway: LPS lipid A biosynthesis (bacterial outer membrane biogenesis) in Thermobifida fusca (strain YX).
